# Nuclear exosome complex
Organism: Saccharomyces cerevisiae S288C
Source: CYC2008 curated catalogue

Subunits:
- CSL4
- DIS3
- LRP1
- MTR3
- RRP4
- RRP40
- RRP42
- RRP43
- RRP45
- RRP46
- RRP6
- SKI6

Method: Affinity Capture-MS
References: PMID 10465791